PCD pathways
Metal Ion-Mediated Regulation of Cell Fate: A Novel Strategy for Synergy with Radiotherapy and Immunotherapy. Hanye Xu, et al. Cancers (Basel). 2026 Mar;18(5). PMC12985052, F2

Schematic overview of PCD pathways. This figure illustrates the major molecular mechanisms underlying various forms of PCD triggered by metal ions and cellular stress signals. (A) Apoptosis: This pathway is divided into the extrinsic pathway, initiated by death receptor (e.g., Fas) ligation and leading to caspase-8 activation, and the intrinsic pathway, triggered by stress signals (e.g., ROS, DNA damage) that cause MOMP via BAX/BAK, cytochrome c release, and apoptosome formation to activate caspase-9. Both pathways converge on effector caspases-3/7 to execute cell death. (B) Pyroptosis: Triggered by PAMPs, DAMPs, or LPS, this pathway involves inflammasome (e.g., NLRP3) activation, leading to caspase-1/11 activation. These caspases cleave GSDMD into its N-GSDMD, which induces membrane rupture (MR), causing cell lysis and the release of inflammatory cytokines. (C) Ferroptosis: Driven by iron-dependent lipid peroxidation. Key regulators include system Xc− composed of SLC7A11 and SLC3A1, which imports cysteine for GSH synthesis, and GPX4, which uses GSH to neutralize lipid peroxides. Enzymes like ACSL4, LPCAT3, and ALOX15 promote the formation and oxidation of PUFAs in membranes, while Nrf2 is a transcription factor that combats oxidative stress. (D) Cuproptosis: Induced by excessive Cu2+ ions, which are imported via transporters like ZnT1. Intracellular copper directly binds to lipoylated components of the TCA cycle, such as DLAT, causing their aggregation and the loss of Fe-S cluster proteins (e.g., via FDX1), leading to proteotoxic stress and cell death. (E) Calcicoptosis: Initiated by Ca2+ overload. Elevated cytosolic Ca2+ is taken up into mitochondria via the MCU, leading to mitochondrial Ca2+ overload. This triggers the opening of the mPTP, mitochondrial dysfunction, and the activation of calcium-dependent proteases, culminating in cell death. Ca2+ also causes the rupture of the endoplasmic reticulum membrane by IP3R and the rupture of the nuclear membrane by TLK2, ultimately leading to cell death. (F) Parthanatos: Triggered by severe DNA damage, this pathway leads to PARP1 hyperactivation, causing depletion of NAD+ and ATP. This bioenergetic crisis prompts the translocation of AIF from the mitochondria to the nucleus, where it induces large-scale DNA fragmentation and chromatinolysis. Created in BioRender. Shen, J. (2026) https://BioRender.com/d0g44u5

Text mining of the figure suggests these Homo sapiens genes: DLAT, ACSL4, SLC7A11, ALOX15, GPX4, NFE2L2, GSDMD, SLC3A1, FDX1, MCU, TLK2, PARP1, AIFM1
